trdrd (cpd11421) in ModelSEED biochemistry

formula C10H15N4O4R4S2, charge 1, mass 193.0; SMILES *[NH2+][C@@H](CS)C(=O)N[C@@H](*)C(=O)N[C@@H](*)C(=O)N[C@@H](CS)C(*)=O

Synonyms: Reduced thioredoxin; Reducedthioredoxin; Thioredoxin

KEGG C00342; BiGG trdrd

Formed in:
- NADPH + H+ + trdox <=> NADP + trdrd (rxn05289, EC 1.6.4.5, 1.8.1.9)
- H2O + dUDP + trdox <=> UDP + trdrd (rxn06075, EC 1.17.4.1)
- H2O + dCDP + trdox <=> CDP + trdrd (rxn06076, EC 1.17.4.1)
- H2O + L-Methionine + trdox <=> L-Methionine S-oxide + trdrd (rxn06077, EC 1.8.4.13, 1.8.4.14)
- H2O + trdox + Peptide-L-methionine <=> trdrd + Peptide-L-methionine (S)-S-oxide (rxn06595, EC 1.8.4.11)
- H2O + 2'-Deoxyribonucleoside diphosphate + trdox <=> trdrd + Ribonucleoside diphosphate (rxn06641, EC 1.17.4.1)
- H2O + 2'-Deoxyribonucleoside triphosphate + trdox <=> Ribonucleoside triphosphate + trdrd (rxn06648, EC 1.17.4.2)
- NH3 + Acetylphosphate + trdox <=> Phosphate + Glycine + trdrd (rxn07207, EC 1.21.4.2)
- Methanamine + Acetylphosphate + trdox <=> Phosphate + Sarcosine + trdrd (rxn07208, EC 1.21.4.3)
- Acetylphosphate + (CH3)3N + trdox <=> Phosphate + BET + trdrd (rxn07209, EC 1.21.4.4)
- H2O + L-Methionine + trdox <=> trdrd + L-Methionine (S)-S-oxide (rxn07437, EC 1.8.4.11, 1.8.4.13)
- H2O + trdox + Peptide-L-methionine <=> trdrd + Peptide-L-methionine (R)-S-oxide (rxn07438, EC 1.8.4.12)
- H2O + L-Methionine + trdox <=> trdrd + L-Methionine (R)-S-oxide (rxn07439, EC 1.8.4.14)
- H2O + NH3 + Acetylphosphate + trdox <=> Phosphate + Glycine + H+ + trdrd (rxn11676, EC 1.21.4.2)
- H2O + Methanamine + Acetylphosphate + trdox <=> Phosphate + H+ + Sarcosine + trdrd (rxn11677, EC 1.21.4.3)
- H2O + Acetylphosphate + (CH3)3N + trdox <=> Phosphate + H+ + BET + trdrd (rxn11678, EC 1.21.4.4)
- trdrd [inside] <=> trdrd [outside] (rxn13407)
- 2 H+ + trdox + 2 Reducedferredoxin <=> trdrd + 2 Oxidizedferredoxin (rxn16344, EC 1.8.7.2)
- H2O + Ox-Thioredoxin + Protein-L-methionine <=> trdrd + Protein-L-Methionine-S-Oxides (rxn30966)
- H2O + L-Methionine + Ox-Thioredoxin <=> trdrd + L-Methionine Sulfoxide (rxn30967)
Consumed in:
- ADP + trdrd <=> H2O + dADP + trdox (rxn05231, EC 1.17.4.1)
- ATP + trdrd <=> H2O + dATP + trdox (rxn05232, EC 1.17.4.2)
- GDP + trdrd <=> H2O + dGDP + trdox (rxn05233, EC 1.17.4.1)
- GTP + trdrd <=> H2O + dGTP + trdox (rxn05234, EC 1.17.4.2)
- CTP + trdrd <=> H2O + dCTP + trdox (rxn05235, EC 1.17.4.2)
- UTP + trdrd <=> H2O + dUTP + trdox (rxn05236, EC 1.17.4.2)
- 3-phosphoadenylylsulfate + trdrd <=> Adenosine 3-5-bisphosphate + H+ + Sulfite + trdox (rxn05239, EC 1.8.4.8)
- APS + trdrd <=> AMP + H+ + Sulfite + trdox (rxn05256, EC 1.8.4.10)
- H2S2O3 + O-Acetyl-L-serine + trdrd <=> Acetate + H+ + Sulfite + L-Cysteine + trdox (rxn05733, EC 2.5.1.47, 2.5.1.49)
- H2S2O3 + O-Acetyl-L-homoserine + trdrd <=> Acetate + H+ + Sulfite + Homocysteine + trdox (rxn06078)
- trdrd + fused thiol:disulfide interchange protein (oxidized) <=> 2 H+ + trdox + fused thiol:disulfide interchange protein (reduced) (rxn08369)
- trdrd + L-Methionine Sulfoxide <=> H2O + L-Methionine + trdox (rxn08918, EC 1.8.4.5)
- trdrd + L-methionine-R-sulfoxide <=> H2O + L-Methionine + trdox (rxn08919)
- H2O2 + trdrd <=> 2 H2O + trdox (rxn09296, EC 1.11.1.-)
- trdrd + L-methionine R-oxide <=> H2O + L-Methionine + trdox (rxn09940)
- H+ + Nitrate + trdrd <=> H2O + Nitrite + trdox (rxn10966)
- H2O + 3-phosphoadenylylsulfate + trdrd <=> Sulfite + trdox + adenosine-3,5-biphosphate (rxn11037)
- H2O + APS + trdrd <=> AMP + Sulfite + trdox (rxn11051)
- Prostaglandin H2 + trdrd <=> PGF2a + trdox (rxn16348, EC 1.11.1.20)
- trdrd <=> 2 H+ + trdox + 2 e- (rxn32467)